# ABC-type methionine transporter
EC 7.4.2.11
Class: Translocases > Catalysing the translocation of amino acids and peptides > Linked to the hydrolysis of a nucleoside triphosphate
Systematic name: ATP phosphohydrolase (ABC-type, methionine-importing)
Also called: methionine transporting ATPase; methionine ABC transporter; metNIQ (gene names)

Reaction:
  (1) ATP + H2O + L-methionine-[methionine-binding protein][side 1] = ADP + phosphate + L-methionine[side 2] + [methionine-binding protein][side 1]
  (2) ATP + H2O + D-methionine-[methionine-binding protein][side 1] = ADP + phosphate + D-methionine[side 2] + [methionine-binding protein][side 1]

Substrates:
  ATP; H2O; L-methionine-[methionine-binding protein][side 1]; D-methionine-[methionine-binding protein][side 1]

Products:
  ADP; phosphate; L-methionine[side 2]; [methionine-binding protein][side 1]; D-methionine[side 2]

Comment:
  ABC-type (ATP-binding cassette-type) transporter, characterized by the presence of two similar ATP-binding domains/proteins and two integral membrane domains/proteins. A bacterial enzyme that interacts with an extracytoplasmic substrate binding protein and functions to import methionine. The enzyme from Escherichia coli K-12 mediates the high affinity transport of both L- and D-methionine, as well as methionine-S-oxide and N-acetyl-DL-methionine.

History:
  EC 7.4.2.11 created 2019

References:
  Merlin C et al. The Escherichia coli metD locus encodes an ABC transporter which includes Abc (MetN), YaeE (MetI), and YaeC (MetQ). J Bacteriol 184:5513-7 (2002) PMID:12218041
  Zhang Z et al. A transporter of Escherichia coli specific for L- and D-methionine is the prototype for a new family within the ABC superfamily. Arch Microbiol 180:88-100 (2003) PMID:12819857
  Moussatova A et al. ATP-binding cassette transporters in Escherichia coli. Biochim Biophys Acta 1778:1757-71 (2008) PMID:18634750
